EC 3.4.11.1: leucyl aminopeptidase (BRENDA) (part 13 of 19)
Reaction: release of an N-terminal amino acid, Xaa-/-Yaa-, in which Xaa is preferably Leu, but may be other amino acids including Pro although not Arg or Lys, and Yaa may be Pro. Amino acid amides and methyl esters are also readily hydrolysed, but rates on arylamides are exceedingly low

Source tissue (continued):
- epithelial cell (co-localizes with CsLAP1 to the intestinal epithelial cells of the parasite); Clonorchis sinensis [Kang 2012]
- epithelial cell (co-localizes with CsLAP2 to the intestinal epithelial cells of the parasite); Clonorchis sinensis [Kang 2012]
- epithelial cell (expressed in the cecal epithelial cells of adult parasites as shown by in situ hybridisation); Fasciola gigantica [Changklungmoa 2012]
- epithelial cell (from midgut); Haemaphysalis longicornis [Hatta 2006]
- epithelium; Bos taurus, Schistosoma mansoni [Stuart 1996, Maggioli 2018]
- epithelium (cell lining the epithelium); Fasciola hepatica [Acosta 1998]
- eye; Homo sapiens [Straeter 2004b]
- fibroblast; Homo sapiens [Harris 1992]
- FO-1 cell (melanoma cell line); Homo sapiens [Fruci 2006]
- fruit; Actinidia deliciosa [Premarathne 2010]
- gastrodermis (co-localizes with CsLAP1 to the gastrodermis of the parasite); Clonorchis sinensis [Kang 2012]
- gastrodermis (co-localizes with CsLAP2 to the gastrodermis of the parasite); Clonorchis sinensis [Kang 2012]
- gill; Pagrus major [Wu 2008]
- gut; Pagrus major [Wu 2008]
- gut (gastrodermal cells surrounding the gut lumen); Schistosoma mansoni [McCarthy 2004]
- gut (lumen); Schistosoma mansoni [Maggioli 2018]
- gut epithelium; Paragonimus westermani [Song 2008]
- H494 cell; Homo sapiens [Fruci 2006]
- heart; Homo sapiens, Rattus norvegicus, Oryctolagus cuniculus [Appel 1974]
- HO-1 cell (melanoma cell line); Homo sapiens [Fruci 2006]
- HT-29 cell; Homo sapiens [Fruci 2006]
- Huh-7 cell (IFN-alpha, IFN-beta, or IFN-gamma induce the expression of LAP at the mRNA and protein level. Transfection with the synthetic dsRNA poly(I-C) results in an increase in LAP mRNA levels. Transfection of Huh-7 cells with HCV RNA increases mRNA levels of LAP); Homo sapiens [Shin 2008]
- HUVEC cell (human umbilical vein endothelial cell); Homo sapiens [Park 2014]
- intestinal mucosa; Sus scrofa [Straeter 2004b]
- intestine; Rattus norvegicus, Setaria cervi, Thunnus orientalis, Clonorchis sinensis, Schistosoma mansoni, Telchin licus licus [Kam 1990, Pokharel 2006, Parra 2007, Deng 2012, Maggioli 2018, Valencia 2014]
- intestine (activity in brush border decreases in rats fed folate-deficient diets); Rattus norvegicus [Mishra 2006]
- intestine (epithelium, activity in pyloric caeca and anterior intestine, and especially high activity in posterior intestine, intestine tissue distribution of activity); Sparus aurata [Dopido 2004]
- intestine (intestinal brush border membrane vesicles isolated from 3- or 6-week-old broiler chickens. Concanavalin A has no effect on enzyme activity. Activity is lower in 6-week-old than in 3-week-old broilers); Gallus gallus [Rueda 2007]
- intestine (of larva. A 2fold increases in specific activities is observed from 29 to 37 days post first feeding); Gadus morhua [Kvale 2007]
- intestine (of larva. A 5fold increases in specific activities is observed from 29 to 52 days post first feeding); Hippoglossus hippoglossus [Kvale 2007]
- intestine (presence of SmLAP1 in the lumen of the gut and in the subtegument); Schistosoma mansoni [Maggioli 2018]
- intestine (the activity of the enzyme is not significantly different between the diets (diets fish meal or with different type and levels of soybean meals) but is significantly higher in the pyloric caeca compared with the lower and upper parts of intestine); Dicentrarchus labrax [Tibaldi 2006]
- IR-8 cell (melanoma cell line); Homo sapiens [Fruci 2006]
- JAR cell; Homo sapiens [Fruci 2006]
- JEG-3 cell; Homo sapiens [Fruci 2006]
- jejunum (infection of porcine epidemic diarrhea virus to jejunum results in significant decreases leucine aminopeptidase N); Sus scrofa [Jung 2006]
- K-562 cell; Homo sapiens [Fruci 2006, Wu 2019]
- kidney; Homo sapiens, Sus scrofa, Bos taurus, Pagrus major [Appel 1974, Jones 1972, Light 1972, Himmelhoch 1970, Himmelhoch 1969, Hanson 1967, Gu 2000, Grembecka 2003, Straeter 2004a, Straeter 2004b, Albrecht 2006, Wu 2008, Huang 2009, Laslo 2009, Yoon 2011]
- kidney (cortex); Homo sapiens [Hattori 2000, Mitsui 2004]
- kidney (in the liver of mice selected over 24 generations for high live body weight gain the activity is increased compared to unselected animals); Mus musculus [Witek 2007]
- KJ29 cell; Homo sapiens [Fruci 2006]
- larva; Crassostrea gigas, Gadus morhua, Hippoglossus hippoglossus [Donald 2003, Kvale 2007]
- larva (midgut); Morimus funereus [Bozic 2008]
- latex Euphorbiaceae [Lynn 1987]
- leaf; Solanum lycopersicum, Nerium oleander, Hordeum vulgare, Arabidopsis thaliana [Walling 2004, Syros 2005, Ogiwara 2005, Waditee-Sirisattha 2011]
- leaf (enzyme accumulation in wounded leaves); Solanum lycopersicum [Gu 2000]
- lens; Bos taurus [Ogata 1996, Delange 1971, Appel 1974, Taylor 1982, Taylor 1981, Van Loon-Klaassen 1980, Stuart 1996, Hanson 1976, Mikkonen 1992, Hanson 1967, Kretschmer 1968a, Kretschmer 1968b, Hanson 1965, Kretschmer 1965, Kim 1993a, Straeter 1995, Kim 1993b, Burley 1991, Cappiello 2004, Erhardt 2002, Cappiello 2006, Straeter 2004b, Erhardt 2005, Kraft 2006]
- liver; Homo sapiens, Sus scrofa, Bos taurus, Rattus norvegicus, Pagrus major [Appel 1974, Kohno 1986, Jones 1972, Jösch 2003, Wu 2008, Huang 2009]
- liver (hepatitis C virus-infected. The enzyme is regulated by virus-induced type I interferon in the hepatitis C virus-infected liver); Pan troglodytes [Shin 2008]
- liver (in the liver of mice selected over 24 generations for high live body weight gain the activity is increased compared to unselected animals); Mus musculus [Witek 2007]
- liver (intrahepatic LAP mRNA levels started to increase 2 weeks after infection and peak 5-8 weeks after HCV infection); Pan troglodytes [Shin 2008]
- LoVo cell; Homo sapiens [Fruci 2006]
- LS174T cell; Homo sapiens [Fruci 2006]
- lung; Bos taurus [Appel 1974]
- lymphocyte; Homo sapiens [Kohno 1985]
- M10 cell (melanoma cell line); Homo sapiens [Fruci 2006]
- M14 cell (melanoma cell line); Homo sapiens [Fruci 2006]
- MCF-7 cell; Homo sapiens [Fruci 2006, Wu 2019, Fang 2019]
- MDA-MB-231 cell; Homo sapiens [Wu 2019, Fang 2019]
- MEL249 cell (melanoma cell line); Homo sapiens [Fruci 2006]
- merozoite; Babesia gibsoni [Jia 2009]
- metacercaria (CsLAP2 is located at the tegument and excretory vesicle of metacercaria as shown by histochemical analysis); Clonorchis sinensis [Deng 2012]
- MG1.19 cell (embryoid bodies made of MG1.19 cells. PILSAP is highly expressed at the beginning of the observed period (day 3), decreased thereafter, and increases again through day 10); Mus musculus [Abe 2006]
- microfilarial stage; Setaria cervi [Pokharel 2008]
- midgut; Morimus funereus, Pediculus humanus corporis [Bozic 2003, Ochanda 2000]
- midgut (LAP expression level is higher during post-engorgement period than that during feeding period); Haemaphysalis longicornis [Hatta 2009]
- midgut (epithelial cells); Haemaphysalis longicornis [Hatta 2006]
- midgut (larva); Morimus funereus [Bozic 2008]
- miracidium; Schistosoma mansoni [Maggioli 2018]
- MOLT-4 cell; Homo sapiens [Fruci 2006]
- MRN-1 cell (melanoma cell line); Homo sapiens [Fruci 2006]
- MSS31 cell; Mus musculus [Yamazaki 2004]
- muscle; Homo sapiens, Rattus norvegicus, Oryctolagus cuniculus [Appel 1974]
- muscle (epicuticle, longitudinal muscle layer); Setaria cervi [Pokharel 2006]
- nasal mucosa; Rattus norvegicus [Shevchenko 2016]
- ovary; Haemaphysalis longicornis [Hatta 2010]
- ovary (enzyme expression during the menstrual cycle, overview); Homo sapiens [Harata 2006]
- ovary (germinalzone); Setaria cervi [Pokharel 2006]
- pancreas; Sus scrofa, Homo sapiens [Delange 1971, Jones 1972]
- parenchyma (subtegumental parenchyma zone); Taenia pisiformis [Zhang 2018b]
- placenta; Homo sapiens [Jones 1972, Kumagai 1991, Kawai 2009, Georgiadou 2010]
- PLC/PRF/5 cell; Homo sapiens [Wu 2019]
- proglottid (the enzyme is significantly upregulated in immature proglottids and gravid proglottids (10.36fold and 50.71fold, respectively) in the adult stage compared against the larval stage); Taenia pisiformis [Zhang 2018b]
- pyloric cecum; Pagrus major [Wu 2008]
- RMC cell; Homo sapiens [Wu 2019]
- root; Hordeum vulgare, Solanum lycopersicum [Ogiwara 2005, Boulila-Zoghlami 2011]
- root quiescent center; Arabidopsis thaliana [Waditee-Sirisattha 2011]
- salivary gland; Haemaphysalis longicornis [Hatta 2009]
- seed; Arachis hypogaea, Cannabis sativa [Cherry 1973, Arima 2000]
- seed (germinated); Hordeum vulgare [Walling 2004]
- seedling; Oryza sativa [Mishra 2006]
- seedling (etiolated and green); Hordeum vulgare [Ogiwara 2005]
- semen; Drosophila melanogaster [Laurinyecz 2019]
- serum; Rattus norvegicus, Sus scrofa, Bos taurus, Oryctolagus cuniculus, Proteus vulgaris, trout, Homo sapiens [Appel 1974, Kawai 2009]
- SK-BR3 cell; Homo sapiens [Fruci 2006]
- SK-MEL37 cell (melanoma cell line); Homo sapiens [Fruci 2006]
- SK-MEL93 cell (melanoma cell line); Homo sapiens [Fruci 2006]
- skeletal muscle; Pagrus major [Wu 2008]
- small intestine; Rattus norvegicus, Sus scrofa, trout [Appel 1974]
- small intestine (the intake of both Chinese and Japanese yams (Dioscorea alata and Dioscorea japonica) significantly elevates the activity of leucine aminopeptidase); Mus musculus [Hsu 2006]
- SP6.5 cell; Homo sapiens [Fruci 2006]
- spore; Encephalitozoon cuniculi, Encephalitozoon hellem [Millership 2002]
- sporocyst; Schistosoma mansoni [Maggioli 2018]
- stomach; Pagrus major [Wu 2008]
- STP-1 cell (melanoma cell line); Homo sapiens [Fruci 2006]
- subcutaneous tissue; Schistosoma mansoni [Maggioli 2018]
- subtegumental tissue; Paragonimus westermani [Song 2008]
- syncytiotrophoblast; Homo sapiens [Kawai 2009]
- T24 cell; Homo sapiens [Fruci 2006]
- tachyzoite; Toxoplasma gondii [Jia 2010]
- testis; Drosophila melanogaster [Laurinyecz 2019]
- trophozoite (PfLAP is produced by all stages in the intra-erythrocytic developmental cycle of malaria but is most highly expressed by trophozoites); Plasmodium falciparum [Stack 2007]
- trophozoite (the expression of AcLAP in trophozoites shows no significant change of its level during 24 h and 48 h); Acanthamoeba castellanii [Lee 2015]
- tuber (1-year-old tubers); Solanum tuberosum [Vujcic 2010]
- U-937 cell; Homo sapiens [Fruci 2006]
- uterus (uterine wall); Setaria cervi [Pokharel 2006]
- uterus (wall); Taenia pisiformis [Zhang 2018b]
- vascular tissue; Arabidopsis thaliana [Waditee-Sirisattha 2011]
- vitelline cell; Schistosoma mansoni [Maggioli 2018]
- WI-L2 cell; Homo sapiens [Fruci 2006]

References:
[Ogata 1996] Ogata, K.; Ohno, R.; Morioka, S.; Terao, K. Further study on association of 5SrRNA-L5 protein complex and methionyl-tRNA to methionyl-tRNA synthetase in the macromolecular aminoacyl-tRNA synthetase complex (1996), J. Biochem., 120, 869-880.
[Delange 1971] Delange, R.J.; Smith, E.L. Leucine aminopeptidase and other N-terminal exopeptidases (1971), The Enzymes, 2nd Ed. (Boyer, P. D. , Lardy, H. , Myrbäck, K. , eds. ), 3, 81-118.
[Appel 1974] Appel, W. Aminopeptidasen und Aminosaeurearylamidasen (1974), Methods Enzym. Anal. , 3rd Ed. (Bergmeyer, H. U. , ed. ), 1, 987-1015.
[Lynn 1987] Lynn, K.R.; Clevette-Radfort, N.A. Biochemical properties of latices from the euphorbiaceae (1987), Phytochemistry, 26, 939-944.
[Kohno 1986] Kohno, H.; Kanda, S.; Kanno, T. Immunoaffininty purification and characterization of leucine aminopeptidase from human liver (1986), J. Biol. Chem., 61, 10744-10748.
[Kohno 1985] Kohno, H.; Kanno, T. Properties and activities of aminopeptidases in normal and mitogen-stimulated human lymphocytes (1985), Biochem. J., 226, 59-65.
[Harris 1992] Harris, C.A.; Hunte, B.; Krauss, M.R.; Taylor, A.; Epstein, L.B. Induction of leucine aminopeptidase by interferon-gamma (1992), J. Biol. Chem., 267, 6865-6869.
[Taylor 1982] Taylor, A.; Sawan, S.; James, T.L. Structural aspects of the inhibitor complex formed by N-(leucyl)-o-aminobenzenesulfonate and manganese with Zn2+-Mn2+ leucine aminopeptidase (EC 3.4.11.1) (1982), J. Biol. Chem., 257, 11571-11576.
[Taylor 1981] Taylor, A.; Tisdell, F.E.; Carpenter, F.H. Leucine aminopeptidase (bovine lense): Synthesis and kinetic properties of ortho-, meta-, and para-substituted leucyl-anilides (1981), Arch. Biochem. Biophys., 210, 90-97.
[Van Loon-Klaassen 1980] Van Loon-Klaassen, L.A.H.; Cuypers, H.T.; van Westreenen, H.; de Jong, W.W.; Bloemendal, H. The primary stucture of bovine lens leucine aminopeptidase (1980), Biochem. Biophys. Res. Commun., 95, 334-341.
[Stuart 1996] Stuart, D.D.; Doughty, M.J. In vitro UVB irradiation of bovine crystalline lens causes cell damage and reduction in leucine aminopeptidase activity in lens epithelium (1996), J. Photochem. Photobiol. B, Biol., 32, 81-87.
[Hanson 1976] Hanson, H.; Frohne, M. Crystalline leucine aminopeptidase from lens (1976), Methods Enzymol., 45, 504-521.
[Mikkonen 1992] Mikkonen, A. Purification and characterization of leucine aminopeptidase from kidney bean cotyledons (1992), Physiol. Plant., 84, 393-398.
[Cherry 1973] Cherry, J.P.; Ory, R.L. Electrophoretic characterization of six selected enzymes of peanut cultivars (1973), Phytochemistry, 12, 283-289.
[Jones 1972] Jones, D.D.; Williams, G.; Prochazka, B. Multiple molecular forms of enzymes hydrolyzing L-leucyl-beta-naphtylamide during gestation (1972), Enzymologia, 43, 325-332.
[Light 1972] Light, A. Leucine aminopeptidase in sequence determination of peptides (1972), Methods Enzymol., 25B, 253-262.
[Himmelhoch 1970] Himmelhoch, S.R. Leucine aminopeptidase from swine kidney (1970), Methods Enzymol., 19, 508-513.
[Himmelhoch 1969] Himmelhoch, S.R. Leucine aminopeptidase: A zinc metalloenzyme (1969), Arch. Biochem. Biophys., 134, 597-602.
[Hanson 1967] Hanson, H.; Glaesser, D.; Ludewig, M.; Mannfeldt, H.G.; John, M.; Nesvadba, H. Struktur- und Wirkungsidentitaet der Leucinaminopeptidase aus Schweinenieren und Rinderaugenlinsen und Vergleich mit der Partikelaminopeptidase aus Schweinenieren (1967), Hoppe-Seyler's Z. Physiol. Chem., 348, 689-704.
[Kretschmer 1968a] Kretschmer, K.; Hanson, H. Kristallisierte Leucinaminopeptidase aus Rinderaugenlinsen (1968), Hoppe-Seyler's Z. Physiol. Chem., 349, 831-845.
[Kretschmer 1968b] Kretschmer, K. Kristallisierte Leucinaminopeptidase aus Rinderaugenlinsen (1968), Hoppe-Seyler's Z. Physiol. Chem., 349, 846-856.
[Hanson 1965] Hanson, H.; Glaesser, D.; Kirschke, H. Leucinaminopeptidase aus Rinderaugenlinsen (1965), Hoppe-Seyler's Z. Physiol. Chem., 340, 107-125.
[Kretschmer 1965] Kretschmer, K.; Hanson, H. Kristallisierte Leucinaminopeptidase aus Rinderaugenlinsen (1965), Hoppe-Seyler's Z. Physiol. Chem., 340, 126-137.
[Kim 1993a] Kim, H.; Lipscomb, W.N. X-ray crystallographic determination of the structure of bovine lens leucine aminopeptidase complexed with amastatin: Formulation of a catalytic mechanism featuring a gem-diolate transition state (1993), Biochemistry, 32, 8465-8478.
[Straeter 1995] Straeter, N.; Lipscomb, W.N. Two-metal ion mechanism of bovine lens leucine aminopeptidase: Active site solvent structure and binding mode of L-leucinal, a gem-diolate transition state analogue, by x-ray crystallography (1995), Biochemistry, 34, 14792-14800.
[Kim 1993b] Kim, H.; Libscomb, W.N. Differentiation and identification of the two catalytic metal binding sites in bovine lens leucine aminopeptidase by x-ray crystallography (1993), Proc. Natl. Acad. Sci. USA, 90, 5006-5010.
[Burley 1991] Burley, S.K.; David, P.R.; Lipscomb, W.N. Leucine aminopeptidase: Bestatin inhibition and a model for enzyme-catalyzed peptide hydrolysis (1991), Proc. Natl. Acad. Sci. USA, 88, 6916-6920.
[Kam 1990] Kam, J.; Jaswal, V.M.S; Mahmmood, A. Kinetic properties of gamma-glutamyltranspeptidase and leucineaminopeptidase in developing rat intestine: Effect of hormones (1990), Indian J. Exp. Biol., 28, 18-22.
[Kumagai 1991] Kumagai, Y.; Watanabe, Y.; Fujimoto, Y. Purification and characterization of leucine-specific aminopeptidase from the soluble fraction of human placenta (1991), Biochem. Med. Metab. Biol., 46, 110-118.
[Acosta 1998] Acosta, D.; Goni, F.; Carmona, C. Characterization and partial purification of a leucine aminopeptidase from Fasciola hepatica (1998), J. Parasitol., 84, 1-7.
[Cappiello 2004] Cappiello, M.; Lazzarotti, A.; Buono, F.; Scaloni, A.; D'ambrosio, C.; Amodeo, P.; Mendez, B.L.; Pelosi, P.; Del Corso, A.; Mura, U. New role for leucyl aminopeptidase in glutathione turnover (2004), Biochem. J., 378, 35-44.
[Jösch 2003] Jösch, C.; Klotz, L.O.; Sies, H. Identification of cytosolic leucyl aminopeptidase (EC 3.4.11.1) as the major cysteinylglycine-hydrolysing activity in rat liver (2003), Biol. Chem., 384, 213-218.
[Erhardt 2002] Erhardt, S.; Weston, J. Development of a working model of the active site in bovine lens leucine aminopeptidase: a density functional investigation (2002), ChemBioChem, 3, 101-104.
[Bozic 2003] Bozic, N.; Vuicic, Z.; Nenadovic, V.; Ivanovic, J. Partial purification and characterization of midgut leucyl aminopeptidase of Morimus funereus (coleoptera: cerambycidae) larvae (2003), Comp. Biochem. Physiol. B, 134, 231-241.
[Donald 2003] Donald, K.M.; Day, A.J.; Smerdon, G.R.; Cross, L.J.; Hawkins, A.J.S. Quantification of gene transcription and enzyme activity for functionally important proteolytic enzymes during early development in the Pacific oyster Crassostrea gigas (2003), Comp. Biochem. Physiol. B, 136, 383-392.
[Gu 2000] Gu, Y.Q.; Walling, L.L. Specificity of the wound-induced leucine aminopeptidase (LAP-A) of tomato. Activity on dipeptide and tripeptide substrates (2000), Eur. J. Biochem., 267, 1178-1187.
[Hattori 2000] Hattori, A.; Kitatani, K.; Matsumoto, H.; Miyazawa, S.; Rogi, T.; Tsuruoka, N.; Mizutani, S.; Natori, Y.; Tsujimoto, M. Characterization of recombinant human adipocyte-derived leucine aminopeptidase expressed in chinese hamster ovary cells (2000), J. Biochem., 128, 755-762.
[Grembecka 2003] Grembecka, J.; Mucha, A.; Cierpicki, T.; Kafarski, P. The most potent organophosphorus inhibitors of leucine aminopeptidase. Structure-based design, chemistry, and activity (2003), J. Med. Chem., 46, 2641-2655.
[Cappiello 2006] Cappiello, M.; Alterio, V.; Amodeo, P.; Del Corso, A.; Scaloni, A.; Pedone, C.; Moschini, R.; De Donatis, G.M.; De Simone, G.; Mura, U. Metal ion substitution in the catalytic site greatly affects the binding of sulfhydryl-containing compounds to leucyl aminopeptidase (2006), Biochemistry, 45, 3226-3234.
[Mitsui 2004] Mitsui, T.; Nomura, S.; Itakura, A.; Mizutani, S. Role of aminopeptidases in the blood pressure regulation (2004), Biol. Pharm. Bull., 27, 768-771.
[Arima 2000] Arima, K.; Uchikoba, T.; Shimada, M.; Yonezawa, H.; Kaneda, M. Purification and some properties of an aminopeptidase from the seeds of Cannabis sativa (2000), Biosci. Biotechnol. Biochem., 64, 1055-1057.
[Yamazaki 2004] Yamazaki, T.; Akada, T.; Niizeki, O.; Suzuki, T.; Miyashita, H.; Sato, Y. Puromycin-insensitive leucyl-specific aminopeptidase (PILSAP) binds and catalyzes PDK1, allowing VEGF-stimulated activation of S6K for endothelial cell proliferation and angiogenesis (2004), Blood, 104, 2345-2352.
[Dopido 2004] Dopido, R.; Rodriguez, C.; Gomez, T.; Acosta, N.G.; Diaz, M. Isolation and characterization of enterocytes along the intestinal tract of the gilthead seabream (Sparus aurata L.) (2004), Comp. Biochem. Physiol. A, 139, 21-31.
[Harata 2006] Harata, T.; Ando, H.; Iwase, A.; Nagasaka, T.; Mizutani, S.; Kikkawa, F. Localization of angiotensin II, the AT1 receptor, angiotensin-converting enzyme, aminopeptidase A, adipocyte-derived leucine aminopeptidase, and vascular endothelial growth factor in the human ovary throughout the menstrual cycle (2006), Fertil. Steril., 86, 433-439.
[Pokharel 2006] Pokharel, D.R.; Rai, R.; Kumar, P.; Chaturvedi, C.M.; Rathaur, S. Tissue localization of collagenase and leucine aminopeptidase in the bovine filarial parasite Setaria cervi (2006), Filaria J., 5, DOI:10.1186/1475-2883-5-7.
[Straeter 2004a] Straeter, N.; Lipscomb, W.N. Leucine aminopeptidase (2004), Handbook of Metalloproteins (Messerschmidt, A. ; Huber R. Wieghardt, K. ; Poulos, T. , eds. ) Wiley, 3, 199-207.
[Straeter 2004b] Straeter, N.; Lipscomb, W.N. Leucyl aminopeptidase (animal) (2004), Handbook of Proteolytic Enzymes (2nd Edition), 1, 896-901.
[Walling 2004] Walling, L.L. Leucyl aminopeptidase (plant) (2004), Handbook of Proteolytic Enzymes (2nd Edition), 1, 901-905.
[McCarthy 2004] McCarthy, E.; Stack, C.; Donnelly, S.M.; Doyle, S.; Mann, V.H.; Brindley, P.J.; Stewart, M.; Day, T.A.; Maule, A.G.; Dalton, J.P. Leucine aminopeptidase of the human blood flukes, Schistosoma mansoni and Schistosoma japonicum (2004), Int. J. Parasitol., 34, 703-714.
[Erhardt 2005] Erhardt, S.; Jaime, E.; Weston, J. A water sluice is generated in the active site of bovine lens leucine aminopeptidase (2005), J. Am. Chem. Soc., 127, 3654-3655.
[Fruci 2006] Fruci, D.; Ferracuti, S.; Limongi, M.Z.; Cunsolo, V.; Giorda, E.; Fraioli, R.; Sibilio, L.; Carroll, O.; Hattori, A.; Van Endert, P.M.; Giacomini, P. Expression of endoplasmic reticulum aminopeptidases in EBV-B cell lines from healthy donors and in leukemia/lymphoma, carcinoma, and melanoma cell lines (2006), J. Immunol., 176, 4869-4879.
[Millership 2002] Millership, J.J.; Chappell, C.; Okhuysen, P.C.; Snowden, K.F. Characterization of aminopeptidase activity from three species of microsporidia: Encephalitozoon cuniculi, Encephalitozoon hellem, and Vittaforma corneae (2002), J. Parasitol., 88, 843-848.
[Syros 2005] Syros, T.; Yupsanis, T.; Petkou, D.; Economou, A.S. Protein, leucine aminopeptidase, esterase, acid phosphatase and photosynthetic responses of oleander (Nerium oleander L.) during cold acclimation and freezing treatments (2005), J. Plant Physiol., 162, 886-894.
[Ochanda 2000] Ochanda, J.O.; Oduor, E.A.C.; Galun, R.; Imbuga, M.O.; Mumcuoglu, K.Y. Partial purification of the aminopeptidase from the midgut of the human body louse, Pediculus humanus humanus (2000), Physiol. Entomol., 25, 242-246.
[Ogiwara 2005] Ogiwara, N.; Amano, T.; Satoh, M.; Shioi, Y. Leucine aminopeptidase from etiolated barley seedlings: characterization and partial purification of isoforms (2005), Plant Sci., 168, 575-581.
[Pokharel 2008] Pokharel, D.R.; Rathaur, S. Purification and characterization of a leucine aminopeptidase from the bovine filarial parasite Setaria cervi (2008), Acta Trop., 106, 1-8.
[Witek 2007] Witek, B.; Ochwanowska, E.; Baranowska, D.; Kolataj, A. The effect of selection for body weight on the activity of lysosomal enzymes in the liver and kidney of mice (2007), Anim. Sci. Pap. Rep., 25, 119-125.
[Tibaldi 2006] Tibaldi, E.; Hakim, Y.; Uni, Z.; Tulli, F.; de Francesco, M.; Luzzana, U.; Harpaz, S. Effects of the partial substitution of dietary fish meal by differently processed soybean meals on growth performance, nutrient digestibility and activity of intestinal brush border enzymes in the European sea bass (Dicentrarchus labrax) (2006), Aquaculture, 261, 182-193.
[Kvale 2007] Kvale, A.; Mangor-Jensen, A.; Moren, M.; Espe, M.; Hamre, K. Development and characterisation of some intestinal enzymes in Atlantic cod (Gadus morhua L.) and Atlantic halibut (Hippoglossus hippoglossus L.) larvae (2007), Aquaculture, 264, 457-468.
[Albrecht 2006] Albrecht, S.; Defoin, A.; Salomon, E.; Tarnus, C.; Wetterholm, A.; Haeggstroem, J.Z. Synthesis and structure activity relationships of novel non-peptidic metallo-aminopeptidase inhibitors (2006), Bioorg. Med. Chem., 14, 7241-7257.
[Rueda 2007] Rueda, E.; Leon, M.; Castaneda, M.; Mendez, A.; Michelangeli, C. Effects of concanavalin A on intestinal brush border enzyme activity in broiler chickens (2007), Br. Poult. Sci., 48, 696-702.
[Bozic 2008] Bozic, N.; Ivanovic, J.; Nenadovic, V.; Bergstroem, J.; Larsson, T.; Vujcic, Z. Purification and properties of major midgut leucyl aminopeptidase of Morimus funereus (Coleoptera, Cerambycidae) larvae (2008), Comp. Biochem. Physiol. B, 149, 454-462.
[Kraft 2006] Kraft, M.; Schleberger, C.; Weckesser, J.; Schulz, G.E. Binding structure of the leucine aminopeptidase inhibitor microginin FR1 (2006), FEBS Lett., 580, 6943-6947.
[Parra 2007] Parra, A.M.; Rosas, A.; Lazo, J.P.; Viana, M.T. Partial characterization of the digestive enzymes of Pacific bluefin tuna Thunnus orientalis under culture conditions (2007), Fish Physiol. Biochem., 33, 223-231.
[Abe 2006] Abe, M.; Sato, Y. Puromycin insensitive leucyl-specific aminopeptidase (PILSAP) is required for the development of vascular as well as hematopoietic system in embryoid bodies (2006), Genes Cells, 11, 719-729.
[Hatta 2006] Hatta, T.; Kazama, K.; Miyoshi, T.; Umemiya, R.; Liao, M.; Inoue, N.; Xuan, X.; Tsuji, N.; Fujisaki, K. Identification and characterisation of a leucine aminopeptidase from the hard tick Haemaphysalis longicornis (2006), Int. J. Parasitol., 36, 1123-1132.
[Stack 2007] Stack, C.M.; Lowther, J.; Cunningham, E.; Donnelly, S.; Gardiner, D.L.; Trenholme, K.R.; Skinner-Adams, T.S.; Teuscher, F.; Grembecka, J.; Mucha, A.; Kafarski, P.; Lua, L.; Bell, A.; Dalton, J.P. Characterization of the Plasmodium falciparum M17 leucyl aminopeptidase. A protease involved in amino acid regulation with potential for antimalarial drug development (2007), J. Biol. Chem., 282, 2069-2080.
[Hsu 2006] Hsu, C.; Huang, Y.; Yin, M.; Lin, S. Effect of yam (Dioscorea alata compared to Dioscorea japonica) on gastrointestinal function and antioxidant activity in mice (2006), J. Food Sci., 71, S513-S516.
[Shin 2008] Shin, E.; Seifert, U.; Urban, S.; Truong, K.; Feinstone, S.M.; Rice, C.M.; Kloetzel, P.; Rehermann, B. Proteasome activator and antigen-processing aminopeptidases are regulated by virus-induced type I interferon in the hepatitis C virus-infected liver (2008), J. Interferon Cytokine Res., 27, 985-990.
[Mishra 2006] Mishra, S.; Dubey, R.S. Inhibition of ribonuclease and protease activities in arsenic exposed rice seedlings: role of proline as enzyme protectant (2006), J. Plant Physiol., 163, 927-936.
[Jung 2006] Jung, K.; Ahn, K.; Chae, C. Decreased activity of brush border membrane-bound digestive enzymes in small intestines from pigs experimentally infected with porcine epidemic diarrhea virus (2006), Res. Vet. Sci., 81, 310-315.
[Kawai 2009] Kawai, M.; Araragi, K.; Shimizu, Y.; Hara, Y. Identification of placental leucine aminopeptidase and triton-slowed aminopeptidase N in serum of pregnant women (2009), Clin. Chim. Acta, 400, 37-41.
[Wu 2008] Wu, G.P.; Cao, M.J.; Chen, Y.; Liu, B.X.; Su, W.J. Leucine aminopeptidase from red sea bream (Pagrus major) skeletal muscle: purification, characterization, cellular location, and tissue distribution (2008), J. Agric. Food Chem., 56, 9653-9660.
[Song 2008] Song, S.M.; Park, J.H.; Kim, J.; Kim, S.I.; Hong, Y.C.; Kong, H.H.; Chung, D.I. Identification and characterization of Paragonimus westermani leucine aminopeptidase (2008), Parasitol. Int., 57, 334-341.
[Huang 2009] Huang, H.; Tanaka, H.; Hammock, B.D.; Morisseau, C. Novel and highly sensitive fluorescent assay for leucine aminopeptidases (2009), Anal. Biochem., 391, 11-16.
[Vujcic 2010] Vujcic, Z.; Loncar, N.; Dojnov, B.; Milovanovic, A.; Vujcic, M.; Bozic, N. Characterisation of leucyl aminopeptidase from Solanum tuberosum tuber (2010), Food Chem., 121, 418-423.
[Laslo 2009] Laslo, A.C.; Ganea, E.; Obinger, C. Refolding of hexameric porcine leucine aminopeptidase using a cationic detergent and dextrin-10 as artificial chaperones (2009), J. Biotechnol., 140, 162-168.
[Hatta 2009] Hatta, T.; Tsuji, N.; Miyoshi, T.; Alim, M.A.; Islam, M.K.; Fujisaki, K. Leucine aminopeptidase in the ixodid tick Haemaphysalis longicornis: endogenous expression profiles in midgut (2009), J. Vet. Med. Sci., 71, 589-594.
[Jia 2010] Jia, H.; Nishikawa, Y.; Luo, Y.; Yamagishi, J.; Sugimoto, C.; Xuan, X. Characterization of a leucine aminopeptidase from Toxoplasma gondii (2010), Mol. Biochem. Parasitol., 170, 1-6.
[Hatta 2010] Hatta, T.; Tsuji, N.; Miyoshi, T.; Islam, M.K.; Alim, M.A.; Yamaji, K.; Anisuzzaman, K.; Fujisaki, K. Leucine aminopeptidase, HlLAP, from the ixodid tick Haemaphysalis longicornis, plays vital roles in the development of oocytes (2010), Parasitol. Int., 59, 286-289.
[Jia 2009] Jia, H.; Terkawi, M.A.; Aboge, G.O.; Goo, Y.K.; Luo, Y.; Li, Y.; Yamagishi, J.; Nishikawa, Y.; Igarashi, I.; Sugimoto, C.; Fujisaki, K.; Xuan, X. Characterization of a leucine aminopeptidase of Babesia gibsoni (2009), Parasitology, 136, 945-952.
[Yoon 2011] Yoon, H.Y.; Shim, S.H.; Baek, L.J.; Hong, J.I. Small-molecule probe using dual signals to monitor leucine aminopeptidase activity (2011), Bioorg. Med. Chem. Lett., 21, 2403-2405.
[Premarathne 2010] Premarathne, A.A.; Leung, D.W. Characterization of activity of a potential food-grade leucine aminopeptidase from kiwifruit (2010), Enzyme Res., 2010, 517283.
[Georgiadou 2010] Georgiadou, D.; Hearn, A.; Evnouchidou, I.; Chroni, A.; Leondiadis, L.; York, I.A.; Rock, K.L.; Stratikos, E. Placental leucine aminopeptidase efficiently generates mature antigenic peptides in vitro but in patterns distinct from endoplasmic reticulum aminopeptidase 1 (2010), J. Immunol., 185, 1584-1592.
[Waditee-Sirisattha 2011] Waditee-Sirisattha, R.; Shibato, J.; Rakwal, R.; Sirisattha, S.; Hattori, A.; Nakano, T.; Takabe, T.; Tsujimoto, M. The Arabidopsis aminopeptidase LAP2 regulates plant growth, leaf longevity and stress response (2011), New Phytol., 191, 958-969.
[Boulila-Zoghlami 2011] Boulila-Zoghlami, L.; Gallusci, P.; Holzer, F.M.; Basset, G.J.; Djebali, W.; Chaibi, W.; Walling, L.L.; Brouquisse, R. Up-regulation of leucine aminopeptidase-A in cadmium-treated tomato roots (2011), Planta, 234, 857-863.
[Changklungmoa 2012] Changklungmoa, N.; Chaithirayanon, K.; Kueakhai, P.; Meemon, K.; Riengrojpitak, S.; Sobhon, P. Molecular cloning and characterization of leucine aminopeptidase from Fasciola gigantica (2012), Exp. Parasitol., 131, 283-291.
[Kang 2012] Kang, J.; Ju, H.; Ju, J.; Sohn, W.; Kim, T.; Bahk, Y.; Hong, S.; Na, B. Comparative biochemical and functional properties of two leucine aminopeptidases of Clonorchis sinensis (2012), Mol. Biochem. Parasitol., 182, 17-26.
[Deng 2012] Deng, C.; Sun, J.; Li, X.; Wang, L.; Hu, X.; Wang, X.; Chen, W.; Lv, X.; Liang, C.; Li, W.; Huang, Y.; Li, R.; Wu, Z.; Yu, X.; Xu, J. Molecular identification and characterization of leucine aminopeptidase 2, an excretory-secretory product of Clonorchis sinensis (2012), Mol. Biol. Rep., 39, 9817-9826.
[Park 2014] Park, H.; Shim, J.S.; Kim, B.S.; Jung, H.J.; Huh, T.L.; Kwon, H.J. Purpurin inhibits adipocyte-derived leucine aminopeptidase and angiogenesis in a zebrafish model (2014), Biochem. Biophys. Res. Commun., 450, 561-567 .
[Wu 2019] Wu, H.; Jiang, W.; Li, B.; Yang, H.; Zhao, X.; Zhang, H.; Wang, S.; Peng, L.; Wang, L.; Wang, X.; Dai, G.; Fang, C. A new method to evaluate the enzyme-suppressing activity of a leucine aminopeptidase 3 inhibitor (2019), Drug Discov. Ther., 13, 17-21 .
[Zhang 2018b] Zhang, S.; Cai, X.; Luo, X.; Wang, S.; Guo, A.; Hou, J.; Wu, R. Molecular cloning and characterization of leucine aminopeptidase gene from Taenia pisiformis (2018), Exp. Parasitol., 186, 1-9 .
[Fang 2019] Fang, C.; Zhang, J.; Yang, H.; Peng, L.; Wang, K.; Wang, Y.; Zhao, X.; Liu, H.; Dou, C.; Shi, L.; Zhao, C.; Liang, S.; Li, D.; Wang, X. Leucine aminopeptidase 3 promotes migration and invasion of breast cancer cells through upregulation of fascin and matrix metalloproteinases-2/9 expression (2019), J. Cell. Biochem., 120, 3611-3620 .
[Maggioli 2018] Maggioli, G.; Rinaldi, G.; Giaudrone, I.; Berasain, P.; Tort, J.F.; Brindley, P.J.; Carmona, C. Expression, purification and characterization of two leucine aminopeptidases of the blood fluke, Schistosoma mansoni (2018), Mol. Biochem. Parasitol., 219, 17-23 .
[Laurinyecz 2019] Laurinyecz, B.; Vedelek, V.; Kovacs, A.L.; Szilasi, K.; Lipinszki, Z.; Slezak, C.; Darula, Z.; Juhasz, G.; Sinka, R. Sperm-leucylaminopeptidases are required for male fertility as structural components of mitochondrial paracrystalline material in Drosophila melanogaster sperm (2019), PLoS Genet., 15, e1007987 .
[Lee 2015] Lee, Y.R.; Na, B.K.; Moon, E.K.; Song, S.M.; Joo, S.Y.; Kong, H.H.; Goo, Y.K.; Chung, D.I.; Hong, Y. Essential role for an M17 leucine aminopeptidase in encystation of Acanthamoeba castellanii (2015), PLoS ONE, 10, e0129884 .
[Valencia 2014] Valencia, J.W.; de Sa, M.F.; Jimenez, A.V. Activity of leucine aminopeptidase of Telchin licus licus an important insect pest of sugarcane (2014), Protein Pept. Lett., 21, 535-541 .
[Shevchenko 2016] Shevchenko, K.; Dulov, S.; Andreeva, L.; Nagaev, I.; Shevchenko, V.; Radilov, A.; Myasoedov, N. Stability of His-Phe-Arg-Trp-Pro-Gly-Pro to leucine aminopeptidase, carboxypeptidase Y, and rat nasal mucus, blood, and plasma (2016), Russ. J. Bioorg. Chem., 42, 153-161 .